Il13: innate immunity interactions
Curated in InnateDB. Organism: Mus musculus.

- Egr1 interacts with Il13 (physical association; Il13 dna). chromatin immunoprecipitation assay, mast cell, bone marrow cell, PMID 21841136
- Il13 interacts with H3f3a (physical association; Il13 dna). chromatin immunoprecipitation assays, T-helper 2 cell, PMID 15589174
- Il13 interacts with Nfatc2 (physical association; Il13 dna). chromatin immunoprecipitation assay, T-helper 2 cell, spleen, PMID 15229217
- Il13 interacts with Stat5a (physical association; Il13 dna). chromatin immunoprecipitation assay, T-helper 2 cell, spleen, PMID 18820682
- Il13 interacts with Stat5b (physical association; Il13 dna). chromatin immunoprecipitation assay, T-helper 2 cell, spleen, PMID 18820682
- Nfatc1 interacts with Il13 (physical association; Il13 dna). chromatin immunoprecipitation assay, T-helper 2 cell, spleen, PMID 15229217
- Nfil3 interacts with Il13 (transcriptional regulation; Il13 dna). chromatin immunoprecipitation assay, T cell, PMID 21460847